Organism: Clostridium botulinum (strain Kyoto / Type A2)

Sub-pathway: riboflavin from 2-hydroxy-3-oxobutyl phosphate and 5-amino-6-(D-ribitylamino)uracil
Step 1 of 2: 6,7-dimethyl-8-ribityllumazine synthase, gene ribH (CLM_3259), UniProt C1FV67, EC 2.5.1.78
  (2S)-2-hydroxy-3-oxobutyl phosphate + 5-amino-6-(D-ribitylamino)uracil = 6,7-dimethyl-8-(1-D-ribityl)lumazine + phosphate + 2 H2O + H(+) [RHEA:26152]
  Function: Catalyzes the formation of 6,7-dimethyl-8-ribityllumazine by condensation of 5-amino-6-(D-ribitylamino)uracil with 3,4-dihydroxy-2-butanone 4-phosphate. This is the penultimate step in the biosynthesis of riboflavin.
  Evidence for the pathway: by sequence model

Pathway: riboflavin biosynthesis (cofactor biosynthesis) in Clostridium botulinum (strain Kyoto / Type A2).
